One subsystem of iAB_RBC_283, a genome-scale metabolic model of Homo sapiens: 8 reactions and 4 genes.

1. Pyridoxamine kinase, EC 2.7.1.35
   ATP + Pyridoxamine → ADP + H+ + Pyridoxamine 5'-phosphate  (cytosol)
   Genes: PDXK

2. Pyridoxamine 5'-phosphate oxidase, EC 1.4.3.5
   H2O + O2 + Pyridoxamine 5'-phosphate → Hydrogen peroxide + Ammonium + Pyridoxal 5'-phosphate  (cytosol)
   Genes: PNPO

3. Pyridoxine 5'-phosphate oxidase, EC 1.4.3.5
   O2 + Pyridoxine 5'-phosphate ⇌ Hydrogen peroxide + Pyridoxal 5'-phosphate  (cytosol)
   Genes: PNPO

4. Pyridoxal 5-phosphate phosphatase, EC 3.1.3.74
   H2O + Pyridoxal 5'-phosphate → Phosphate + Pyridoxal  (cytosol)
   Genes: PDXP

5. Pyridoxal dehydrogenase, EC 1.2.3.8
   H2O + O2 + Pyridoxal → 4-Pyridoxate + Hydrogen peroxide  (cytosol)
   Genes: AOX1

6. Pyridoxal kinase, EC 2.7.1.35
   ATP + Pyridoxal → ADP + H+ + Pyridoxal 5'-phosphate  (cytosol)
   Genes: PDXK

7. Pyridoxine 5-phosphate phosphatase, EC 3.1.3.74
   H2O + Pyridoxine 5'-phosphate → Phosphate + Pyridoxine  (cytosol)
   Genes: PDXP

8. Pyridoxine kinase, EC 2.7.1.35
   ATP + Pyridoxine → ADP + H+ + Pyridoxine 5'-phosphate  (cytosol)
   Genes: PDXK

Genes: PNPO, PDXP, PDXK, AOX1

Subsystem: Vitamin B6 Metabolism